# Capillone
KEGG compound C16928
Also called: 1-Phenyl-2,4-hexadiene-1-one

Properties
* Formula: C12H12O
* Exact mass: 172.0888
* Mol weight: 172.22

Cross-references
* CAS: 74743-50-3
* PubChem: 96023420
* ChEBI: 80803
* NIKKAJI: J1.262.470K
